Curated lipid reactions of one Mycobacterium tuberculosis H37Rv enzyme (SwissLipids):

- geranyl diphosphate + isopentenyl diphosphate => (2E,6E)-farnesyl diphosphate + diphosphate [RHEA:19362]

The entry described above is Rv3398c ((2E,6E)-farnesyl diphosphate synthase, P9WKH1), Mycobacterium tuberculosis H37Rv.